loe (ZFIN:ZDB-GENE-071205-5)
Organism: Danio rerio
Type: Gene Ontology causal activity model

Annotated activities:
- ZDB-GENE-071205-5 has no recorded molecular function [no data found: GO_REF:0000015]
- ZDB-GENE-071205-5 acts causally upstream of or within axon extension [mutant phenotype: PMID 17699608]
Other statements:
- ZDB-GENE-071205-5 has no recorded location [no data found: GO_REF:0000015]